MEIOC (Homo sapiens): relations recorded in Comparative Toxicogenomics Database
Pathway Commons computed the links between genes from records about chemicals. Many just mean that two genes share a chemical or a treatment in the cited papers.

MEIOC has its expression controlled by NOG [PMID 27188386].
MEIOC is affected by 3,3',5-triiodo-L-thyronine [PMID 23397585]; Arsenic Trioxide [PMID 26705709]; N(alpha)-methyl-L-tryptophan [PMID 31054353]; aflatoxin B1 [PMID 30157460]; arsenite(3-) [PMID 23974009]; benzo[a]pyrene [PMID 27901495]; butanal [PMID 26079696]; cadmium atom [PMID 35301059]; carbamazepine [PMID 25979313]; cisplatin [PMID 27392435]; clothianidin [PMID 31626844]; dorsomorphin [PMID 27188386]; entinostat [PMID 27188386]; methylmercury chloride [PMID 28001369]; phenylmercury acetate [PMID 26272509, 27188386]; sodium arsenite [PMID 34032870]; trichostatin A [PMID 26272509, 27188386]; valproic acid [PMID 23179753, 24935251, 25979313, 27188386, 29154799]; vorinostat [PMID 26272509, 27188386].